MNXR183565: hydrazine synthase

Reaction: nitric oxide (MNXM1107902) + 2 H(+) (MNXM1) + 3 Cytochromes-C-Reduced (MNXM537) + NH4(+) (MNXM729302) = 3 an oxidized c-type cytochrome (MNXM230) + hydrazine (MNXM728383) + H2O (WATER)
Mass and charge balanced.
Compounds:
- nitric oxide (MNXM1107902; chebi:16480), NO, charge 0, SMILES [N]=O
- H(+) (MNXM1; mnx:PROTON), H, charge 1, SMILES [H+]
- Cytochromes-C-Reduced (MNXM537; seedM:cpd26785), C34H32FeN4O4S2*2, charge -2, SMILES [*]SC(C)C1=C(C)C2=CC3=C(C(C)S[*])C(C)=C4C=C5C(C)=C(CCC(=O)[O-])C6=[N+]5[Fe-2]5(N2C1=CC1=C(C)C(CCC(=O)[O-])=C([CH+]6)N15)N43
- NH4(+) (MNXM729302; chebi:28938), H4N, charge 1, SMILES [H][N+]([H])([H])[H]
- an oxidized c-type cytochrome (MNXM230; metacycM:Cytochromes-C-Oxidized), C34H32FeN4O4S2*2, charge -1, SMILES [*]SC(C)C1=C(C)C2=CC3=C(C(C)S[*])C(C)=C4C=C5C(C)=C(CCC(=O)[O-])C6=[N+]5[Fe-]5(N7C(=CC1=[N+]25)C(C)=C(CCC(=O)[O-])C7=C6)N43
- hydrazine (MNXM728383; chebi:15571), H4N2, charge 0, SMILES [H]N([H])N([H])[H]
- H2O (WATER; mnx:WATER), H2O, charge 0, SMILES [H]O[H]
EC numbers: 1.7.2.7 (hydrazine synthase)

The same reaction in each source database:
- ModelSEED rxn40602: H2O + Hydrazine + 3 Cytochromes-C-Oxidized = NH3 + 2 H+ + NO + 3 Cytochromes-C-Reduced
